Reaction: 1-Hexanol + NAD+ <-> NADH + Hexanal (SABIO-RK)

Danio rerio: alcohol dehydrogenase (EC 1.1.1.1).
  - NAD+ + 1-Hexanol => NADH + Hexanal; rate law Michaelis-Menten; recombinant; pH 7.4, 28 °C; concentration(1-Hexanol) 3.125e-05 to 0.01 M, Km(1-Hexanol) 4e-05 M, concentration(NAD+) 0.001 M, concentration(unknown compound) 0.025 mg/ml, Vmax 4.633e-07 mol s^-1 g^-1
Drosophila lebanonensis: alcohol dehydrogenase (EC 1.1.1.1).
  - 1-Hexanol + NAD+ => NADH + Hexanal; recombinant; pH 9.5, 23.5 °C; Km(1-Hexanol) 0.0074 M, kcat 4 s^-1, concentration(NAD+) 0.0005 M, concentration(1-Hexanol) 5e-05 to 0.1 M, kcat/Km(1-Hexanol) 540 M^-1 s^-1